Compound: Eupacunin
KEGG compound C09427

Properties
- Formula: C22H28O7
- Exact mass: 404.1835
- Mol weight: 404.45

Classification
- Phytochemical compounds > Terpenoids > Sesquiterpenoids (C15) > Germacrenes

Cross-references
- CAS: 33854-15-8
- PubChem: 11618
- ChEBI: 4923
- KNApSAcK: C00003266
- J-GLOBAL: J18.794A
